# Motor neurons
Organism: Homo sapiens
Source: PanglaoDB, cell type

Members (14):
1. CHAT, EN1, EVX1, EVX2, FGF1, ISL1, ISL2, LHX3, MNX1, NGFR, NKX6-1, Q08731, SIM1, VSX2